RHEA:23500: N(6)-propanoyl-L-lysyl-[protein] + NAD(+) + H2O = 3''-O-propanoyl-ADP-D-ribose + nicotinamide + L-lysyl-[protein]

Left side:
- N(6)-propanoyl-L-lysyl-[protein]: GENERIC:13758; reactive part N(6)-propanoyl-L-lysine residue (CHEBI:138019)
- NAD(+) [NAD(1−)]: CHEBI:57540; formula C21H26N7O14P2, charge -1; SMILES NC(=O)c1ccc[n+]([C@@H]2O[C@H](COP(=O)([O-])OP(=O)([O-])OC[C@H]3O[C@@H](n4cnc5c(N)ncnc54)[C@H](O)[C@@H]3O)[C@@H](O)[C@H]2O)c1
- H2O [water]: CHEBI:15377; formula H2O, charge 0; SMILES O
Right side:
- 3''-O-propanoyl-ADP-D-ribose [3''-O-propanoyl-ADP-D-ribose(2−)]: CHEBI:145015; formula C18H25N5O15P2, charge -2; SMILES CCC(=O)O[C@@H]1[C@@H](COP(=O)([O-])OP(=O)([O-])OC[C@H]2O[C@@H](n3cnc4c(N)ncnc43)[C@H](O)[C@@H]2O)OC(O)[C@@H]1O
- nicotinamide: CHEBI:17154; formula C6H6N2O, charge 0; SMILES NC(=O)c1cccnc1
- L-lysyl-[protein]: GENERIC:9752; reactive part L-lysine residue (CHEBI:29969)
Reaction SMILES (left to right): *N[C@@H](CCCCNC(=O)CC)C(*)=O.NC(=O)C1=CC=C[N+]([C@@H]2O[C@H](COP(=O)([O-])OP(=O)([O-])OC[C@H]3O[C@@H](N4C=NC5=C4N=CN=C5N)[C@H](O)[C@@H]3O)[C@@H](O)[C@H]2O)=C1.[H]O[H]>>CCC(=O)O[C@@H]1[C@@H](COP(=O)([O-])OP(=O)([O-])OC[C@H]2O[C@@H](N3/C=N\C4=C(N)N=CN=C43)[C@H](O)[C@@H]2O)OC(O)[C@@H]1O.NC(=O)C1=CC=CN=C1.*N[C@@H](CCCC[NH3+])C(*)=O
Status: approved, chemically balanced.
Gene Ontology function: GO:0106231 NAD-dependent protein-lysine depropionylase activity
Specific form of: N(6)-acyl-L-lysyl-[protein] + NAD(+) + H2O = 2''-O-acyl-ADP-D-ribose + nicotinamide + L-lysyl-[protein] (RHEA:54172)

Enzymes curated in Swiss-Prot (7 proteins, 4 organisms):
- Mus musculus (Mouse): Sirt7, NAD-dependent protein deacetylase sirtuin-7 (Q8BKJ9; physiological direction left-to-right; experimental; PMID:30026585); Sirt1, NAD-dependent protein deacetylase sirtuin-1 (Q923E4; physiological direction left-to-right; curator inference; PMID:30026585)
- Bos taurus (Bovine): SIRT7, NAD-dependent protein deacetylase sirtuin-7 (Q0P595; physiological direction left-to-right; by similarity)
- Homo sapiens (Human): SIRT1, NAD-dependent protein deacetylase sirtuin-1 (Q96EB6; physiological direction left-to-right; by similarity); SIRT7, NAD-dependent protein deacetylase sirtuin-7 (Q9NRC8; physiological direction left-to-right; by similarity)
- Rattus norvegicus (Rat): Sirt1, NAD-dependent protein deacetylase sirtuin-1 (A0A0G2JZ79; physiological direction left-to-right; by similarity); Sirt7, NAD-dependent protein deacetylase sirtuin-7 (B2RZ55; physiological direction left-to-right; by similarity)

Literature: PMID:30026585
